Organism: Oenococcus oeni PSU-1
Source: RegPrecise 3
Regulator type: Transcription factor
Regulation mode: repressor
Size: 6 genes in 1 operons
Method: comparative genomics reconstruction; positions are relative to the first gene's start codon

Regulated operons:
- LVIS_0438-usp-LVIS_0440-kdgK-hxlA-hxlB. Sites: TGGGTAAACGATTTCCTA at -125 (score 6.1); TAGGTAAGCGTTTACCCA at -70 (score 6.2). Genes: LVIS_0438 (OEOE_0127): Conserved hypothetical protein; usp (OEOE_0128): Predicted sugar phosphate isomerase/epimerase; LVIS_0440 (OEOE_0129): Predicted permease; kdgK (OEOE_0130): 2-dehydro-3-deoxygluconokinase (EC 2.7.1.45); hxlA (OEOE_0131): 3-hexulose-6-phosphate synthase; hxlB (OEOE_0132): 6-phospho-3-hexuloisomerase.

Regulon: HxlR regulon
Biological process: Hexulose metabolism
Regulator family: LacI
Regulator locus tag: OEOE_0125
Regulog: HxlR - Lactobacillaceae
